Particulate Matter (part 40 of 42)
Mus musculus, Comparative Toxicogenomics Database, MeSH D052638

- IKBKB protein affects the reaction [Particulate Matter results in increased lymphocyte migration], in Lung (PMID 31095431)
- [Ovalbumin co-treated with Particulate Matter] results in increased lymphocyte migration, in Lung, Lymphocytes (PMID 35335934)
- Particulate Matter results in increased lymphocyte migration, in Lung (PMID 31095431)
- Dexamethasone inhibits the reaction [[Vehicle Emissions results in increased abundance of Particulate Matter] which results in increased lymphocyte proliferation], in Lung (PMID 39067743)
- lupeol inhibits the reaction [[Vehicle Emissions results in increased abundance of Particulate Matter] which results in increased lymphocyte proliferation], in Lung (PMID 39067743)
- [Vehicle Emissions results in increased abundance of Particulate Matter] which results in increased lymphocyte proliferation, in Lung (PMID 39067743)
- Particulate Matter results in increased macrophage activation, in RAW 264.7 Cells (PMID 23573366)
- [Particulate Matter co-treated with Antigens, Dermatophagoides] results in increased macrophage activation involved in immune response, in Lung, Macrophages (PMID 29846732)
- CXCR3 protein affects the reaction [Particulate Matter affects macrophage homeostasis], in Lung, Macrophages (PMID 22160305)
- Particulate Matter affects macrophage homeostasis, in Lung, Macrophages (PMID 22160305)
- [Air Pollutants results in increased abundance of Particulate Matter] which results in increased macrophage migration, in Lung, Macrophages (PMID 35795853)
- Dexamethasone inhibits the reaction [[Ovalbumin co-treated with Particulate Matter] results in increased macrophage migration], in Lung, Macrophages (PMID 35335934)
- IKBKB protein affects the reaction [Particulate Matter results in increased macrophage migration], in Lung (PMID 31095431)
- MYD88 protein affects the reaction [Particulate Matter results in increased macrophage migration], in Lung (PMID 28555929)
- [Ovalbumin co-treated with Particulate Matter] results in increased macrophage migration, in Lung, Macrophages (PMID 35335934)
- Particulate Matter affects macrophage migration, in Adipose Tissue, White (PMID 21745393)
- Particulate Matter results in increased macrophage migration, in Lung (PMID 28555929, 31095431, 31279222)
- Particulate Matter results in increased macrophage migration, in Adipose Tissue, White (PMID 23573366)
- salvianolic acid B inhibits the reaction [[Air Pollutants results in increased abundance of Particulate Matter] which results in increased macrophage migration], in Lung, Macrophages (PMID 35795853)
- ST2825 inhibits the reaction [[Air Pollutants results in increased abundance of Particulate Matter] which results in increased macrophage migration], in Lung, Macrophages (PMID 35795853)
- [Tobacco Smoke Pollution results in increased abundance of Particulate Matter] which results in increased macrophage migration, in Lung (PMID 35787437)
- [Vehicle Emissions results in increased abundance of Particulate Matter] which affects maintenance of location, in Cerebellum, Purkinje Cells (PMID 38056096)
- [[Ozone results in increased oxidation of Particulate Matter] which results in increased chemical synthesis of Aerosols] which affects maternal behavior (PMID 25361045)
- [[Vehicle Emissions results in increased abundance of Particulate Matter] which affects regulation of mitochondrial membrane potential] which results in increased membrane depolarization, in Testis, Epithelial Cells, Cell Line, Transformed, Mitochondria (PMID 38768936)
- [Particulate Matter results in increased membrane lipid catabolic process] which results in increased abundance of 4-hydroxy-2-nonenal, in Ovarian Follicle (PMID 36243239)
- [Air Pollutants results in increased abundance of Particulate Matter] which affects memory, in Hippocampus (PMID 34150234)
- [Air Pollutants results in increased abundance of Particulate Matter] which affects memory (PMID 39180775)
- [Air Pollutants results in increased abundance of Particulate Matter] which results in decreased memory, in Brain (PMID 37074955)
- [Air Pollutants results in increased abundance of Particulate Matter] which results in decreased memory (PMID 32569800)
- APP affects the reaction [[Air Pollutants results in increased abundance of Particulate Matter] which results in decreased memory], in Brain (PMID 37074955)
- Particulate Matter affects memory (PMID 21727897)
- CXCR3 protein affects the reaction [Particulate Matter results in increased memory T cell proliferation], in Spleen, T-Lymphocytes (PMID 22160305)
- Particulate Matter results in increased memory T cell proliferation, in Spleen, T-Lymphocytes (PMID 22160305)
- Particulate Matter results in decreased microglia development, in Corpus Callosum, Microglia (PMID 28087836)
- [Air Pollutants results in increased abundance of Particulate Matter] which affects microglial cell activation, in Brain, Hippocampus (PMID 33794265)
- [Air Pollutants results in increased abundance of Particulate Matter] which results in increased microglial cell activation, in Arcuate Nucleus of Hypothalamus (PMID 25358444)
- [Air Pollutants results in increased abundance of Particulate Matter] which results in increased microglial cell activation, in Hypothalamus (PMID 32569800)
- [Air Pollutants results in increased abundance of Particulate Matter] which results in increased microglial cell activation, in Olfactory Bulb (PMID 32569800)
- astaxanthine inhibits the reaction [[Vehicle Emissions results in increased abundance of Particulate Matter] which results in increased microglial cell activation], in Microglia, Cell Line (PMID 33008094)
- N-(3,5-bis(trifluoromethyl)phenyl)-5-chloro-2-hydroxybenzamide inhibits the reaction [[Air Pollutants results in increased abundance of Particulate Matter] which results in increased microglial cell activation], in Arcuate Nucleus of Hypothalamus (PMID 25358444)
- Particulate Matter results in increased microglial cell activation, in Prefrontal Cortex (PMID 24690596)
- Particulate Matter results in increased microglial cell activation, in Corpus Callosum (PMID 24690596)
- [Vehicle Emissions results in increased abundance of Particulate Matter] which results in increased microglial cell activation, in Microglia, Cell Line (PMID 33008094)
- [Air Pollutants results in increased abundance of Particulate Matter] which results in increased microglial cell migration, in Arcuate Nucleus of Hypothalamus (PMID 25358444)
- N-(3,5-bis(trifluoromethyl)phenyl)-5-chloro-2-hydroxybenzamide inhibits the reaction [[Air Pollutants results in increased abundance of Particulate Matter] which results in increased microglial cell migration], in Arcuate Nucleus of Hypothalamus (PMID 25358444)
- [Air Pollutants results in increased abundance of Particulate Matter] which results in increased microglial cell proliferation, in Brain, Hippocampus (PMID 33794265)
- [Vehicle Emissions results in increased abundance of Particulate Matter] which results in increased microglial cell proliferation, in Corpus Callosum (PMID 34214084)
- Particulate Matter affects mitochondrion, in Adipose Tissue, Brown (PMID 21745393)
- Particulate Matter results in increased mitochondrion, in Lung, Macrophages (PMID 20554909)
- Particulate Matter results in increased mitochondrion, in Liver, Kupffer Cells (PMID 20554909)
- [Air Pollutants results in increased abundance of Particulate Matter] which results in decreased mitochondrion organization, in Lung, Epithelial Cells, Mitochondria (PMID 33780121)
- [Air Pollutants results in increased abundance of Particulate Matter] which results in increased mitochondrion organization, in Brain, Mitochondria (PMID 39180775)
- Particulate Matter results in decreased mitochondrion organization, in Pulmonary Alveoli, Epithelial Cells, Cell Line, Mitochondria (PMID 37126650)
- [Vehicle Emissions results in increased abundance of Particulate Matter] which results in decreased mitochondrion organization, in Myocytes, Cardiac, Cell Line, Mitochondria (PMID 36246901)
- [Air Pollutants results in increased abundance of Particulate Matter] which results in increased monocyte migration into blood stream, in Blood (PMID 25358444)
- N-(3,5-bis(trifluoromethyl)phenyl)-5-chloro-2-hydroxybenzamide inhibits the reaction [[Air Pollutants results in increased abundance of Particulate Matter] which results in increased monocyte migration into blood stream], in Blood (PMID 25358444)
- Particulate Matter results in increased monocyte migration into blood stream, in Blood (PMID 32873817)
- Particulate Matter results in increased mononuclear cell migration, in Lung (PMID 32873817)
- Particulate Matter results in decreased mucus layer, in Colon (PMID 35176574)
- [[Air Pollutants results in increased abundance of Particulate Matter] which co-treated with Lipopolysaccharides] results in increased muscle atrophy, in Stomach (PMID 35098763)
- [Vehicle Emissions results in increased abundance of Particulate Matter] which affects myelin maintenance, in Corpus Callosum (PMID 34214084)
- [Vehicle Emissions results in increased abundance of Particulate Matter] which affects myelin maintenance, in Internal Capsule (PMID 34214084)
- [[Vehicle Emissions results in increased abundance of Particulate Matter] which affects myelin maintenance] which results in increased degradation of MBP protein, in Corpus Callosum (PMID 34214084)
- [[Vehicle Emissions results in increased abundance of Particulate Matter] which affects myelin maintenance] which results in increased degradation of MBP protein, in Internal Capsule (PMID 34214084)
- [Vehicle Emissions results in increased abundance of Particulate Matter] inhibits the reaction [[Oleic Acid co-treated with Pyruvic Acid] results in increased NADH dehydrogenase (ubiquinone) activity], in Liver, Mitochondria (PMID 31340670)
- [Air Pollutants results in increased abundance of Particulate Matter] which results in increased NAD(P)H oxidase H2O2-forming activity, in Lung (PMID 33780121)
- [Air Pollutants results in increased abundance of Particulate Matter] which results in increased necrotic cell death, in Placenta (PMID 39002939)
- [Air Pollutants results in increased abundance of Particulate Matter] which results in increased negative regulation of cell population proliferation, in Spermatogonia (PMID 37858773)
- parthenolide inhibits the reaction [[Air Pollutants results in increased abundance of Particulate Matter] which results in increased negative regulation of cell population proliferation], in Spermatogonia (PMID 37858773)
- Particulate Matter promotes the reaction [Palmitates results in increased negative regulation of cell population proliferation], in Liver, Hepatocytes, Cells, Cultured (PMID 29864471)
- Particulate Matter results in increased negative regulation of cell population proliferation, in Liver, Hepatocytes, Cells, Cultured (PMID 29864471)
- Particulate Matter results in increased negative regulation of cell population proliferation, in RAW 264.7 Cells (PMID 27393915)
- [[[Air Pollutants results in increased abundance of Particulate Matter] which results in increased abundance of Magnetite Nanoparticles] which results in increased negative regulation of cholesterol efflux] which results in increased abundance of Cholesterol, in RAW 264.7 Cells (PMID 35913497)
- [Air Pollutants results in increased abundance of Particulate Matter] which results in increased negative regulation of feeding behavior (PMID 36858098)
- andrographolide inhibits the reaction [[[Tobacco Smoke Pollution results in increased abundance of Particulate Matter] which results in increased negative regulation of insulin secretion] which results in increased secretion of INS1 protein], in Serum (PMID 37987454)
- [[Tobacco Smoke Pollution results in increased abundance of Particulate Matter] which results in increased negative regulation of insulin secretion] which results in increased secretion of INS1 protein, in Serum (PMID 37987454)
- Particulate Matter results in increased negative regulation of locomotion involved in locomotory behavior (PMID 28212893)
- [Air Pollutants results in increased abundance of Particulate Matter] which results in increased negative regulation of mitochondrial membrane potential, in Neural Stem Cells, Cell Line, Tumor (PMID 35608139)
- Particulate Matter results in increased negative regulation of mitochondrion organization, in Myocytes, Cardiac, Mitochondria (PMID 35285579)
- undecan-2-one inhibits the reaction [Particulate Matter results in increased negative regulation of mitochondrion organization], in Heart, Myocytes, Cardiac, Mitochondria (PMID 35285579)
- Particulate Matter results in increased negative regulation of mitotic cell cycle, in Fibroblasts, Cell Line (PMID 25336953)
- [Particulate Matter co-treated with Sulfur Dioxide co-treated with Nitrogen Dioxide] results in increased negative regulation of multicellular organism growth, in Body Regions (PMID 27521637)
- [Particulate Matter co-treated with Sulfur Dioxide co-treated with Nitrogen Dioxide] results in increased negative regulation of organ growth, in Brain (PMID 27521637)
- Particulate Matter results in increased negative regulation of phagocytosis, in Macrophages, Peritoneal, Cells, Cultured (PMID 33463134)
- [Air Pollutants results in increased abundance of Particulate Matter] which results in increased negative regulation of protein kinase B signaling, in Spermatogonia (PMID 37858773)
- Particulate Matter results in increased negative regulation of protein localization to nucleus, in Nasal Mucosa (PMID 26942683)
- [Particulate Matter results in increased negative regulation of protein localization to nucleus] which affects the localization of AHR protein, in Nasal Mucosa (PMID 26942683)
- [Particulate Matter results in increased negative regulation of protein localization to nucleus] which affects the localization of ESR2 protein, in Nasal Mucosa (PMID 26942683)
- [Air Pollutants results in increased abundance of Particulate Matter] which results in increased negative regulation of superoxide dismutase activity, in Microglia, Cell Line, Transformed (PMID 34037319)
- [Air Pollutants results in increased abundance of Particulate Matter] which results in increased negative regulation of superoxide dismutase activity, in Neural Stem Cells, Cell Line, Tumor (PMID 35608139)
- Oils, Volatile inhibits the reaction [[Air Pollutants results in increased abundance of Particulate Matter] which results in increased negative regulation of superoxide dismutase activity], in Microglia, Cell Line, Transformed (PMID 34037319)
- Particulate Matter results in increased negative regulation of superoxide dismutase activity, in Heart (PMID 29540651)
- [Streptozocin co-treated with Particulate Matter] affects negative regulation of superoxide dismutase activity, in Lung (PMID 23147376)
- Carnosine inhibits the reaction [[Particulate Matter results in increased negative regulation of telomerase activity] which results in decreased activity of TERT protein], in Endothelial Progenitor Cells, Telomere (PMID 40172909)
- [Particulate Matter results in increased negative regulation of telomerase activity] which results in decreased activity of TERT protein, in Leukocytes, Mononuclear, Telomere (PMID 40172909)
- [Particulate Matter results in increased negative regulation of telomerase activity] which results in decreased activity of TERT protein, in Endothelial Progenitor Cells, Telomere (PMID 40172909)
- [Particulate Matter results in decreased negative regulation of testosterone secretion] which results in decreased secretion of Testosterone, in Plasma (PMID 38649348)
- Particulate Matter promotes the reaction [[ovalbumin-alum co-treated with Ovalbumin] results in increased negative regulation of T-helper 1 cell cytokine production], in CD4-Positive T-Lymphocytes (PMID 30481581)
- Particulate Matter promotes the reaction [[[ovalbumin-alum co-treated with Ovalbumin] results in increased negative regulation of T-helper 1 cell cytokine production] which results in decreased expression of IFNG protein], in CD4-Positive T-Lymphocytes (PMID 30481581)
- [Air Pollutants results in increased abundance of Particulate Matter] which results in increased neuron death, in Hippocampus, Neurons (PMID 37074955)
- KDM5C protein inhibits the reaction [Particulate Matter results in decreased neuron projection extension], in Fetus, Cerebral Cortex, Neurons (PMID 39180775)
- KDM6A protein inhibits the reaction [Particulate Matter results in decreased neuron projection extension], in Fetus, Cerebral Cortex, Neurons (PMID 39180775)
- Particulate Matter results in decreased neuron projection extension, in Fetus, Cerebral Cortex, Neurons (PMID 39180775)
- Particulate Matter results in decreased neuron projection maintenance, in CA1 Region, Hippocampal (PMID 28212893)
- [Vehicle Emissions results in increased abundance of Particulate Matter] which affects neurotransmitter metabolic process, in Frontal Lobe (PMID 38056096)
- [[Vehicle Emissions results in increased abundance of Particulate Matter] which affects neurotransmitter metabolic process] which results in decreased abundance of Choline, in Frontal Lobe (PMID 38056096)
- [[Vehicle Emissions results in increased abundance of Particulate Matter] which affects neurotransmitter metabolic process] which results in decreased abundance of gamma-Aminobutyric Acid, in Frontal Lobe (PMID 38056096)
- [[Vehicle Emissions results in increased abundance of Particulate Matter] which affects neurotransmitter metabolic process] which results in decreased abundance of Glutamine, in Frontal Lobe (PMID 38056096)
- [[Vehicle Emissions results in increased abundance of Particulate Matter] which affects neurotransmitter metabolic process] which results in decreased abundance of Homovanillic Acid, in Frontal Lobe (PMID 38056096)
- [[Vehicle Emissions results in increased abundance of Particulate Matter] which affects neurotransmitter metabolic process] which results in decreased abundance of Hydroxyindoleacetic Acid, in Frontal Lobe (PMID 38056096)
- [[Vehicle Emissions results in increased abundance of Particulate Matter] which affects neurotransmitter metabolic process] which results in decreased abundance of Kynurenine, in Frontal Lobe (PMID 38056096)
- [[Vehicle Emissions results in increased abundance of Particulate Matter] which affects neurotransmitter metabolic process] which results in decreased abundance of Leucine, in Frontal Lobe (PMID 38056096)
- [[Vehicle Emissions results in increased abundance of Particulate Matter] which affects neurotransmitter metabolic process] which results in decreased abundance of Lysine, in Frontal Lobe (PMID 38056096)
- [[Vehicle Emissions results in increased abundance of Particulate Matter] which affects neurotransmitter metabolic process] which results in decreased abundance of Methionine, in Frontal Lobe (PMID 38056096)
- [[Vehicle Emissions results in increased abundance of Particulate Matter] which affects neurotransmitter metabolic process] which results in decreased abundance of Phenylalanine, in Frontal Lobe (PMID 38056096)
- [[Vehicle Emissions results in increased abundance of Particulate Matter] which affects neurotransmitter metabolic process] which results in decreased abundance of Sarcosine, in Frontal Lobe (PMID 38056096)
- [[Vehicle Emissions results in increased abundance of Particulate Matter] which affects neurotransmitter metabolic process] which results in decreased abundance of Threonine, in Frontal Lobe (PMID 38056096)
- [[Vehicle Emissions results in increased abundance of Particulate Matter] which affects neurotransmitter metabolic process] which results in decreased abundance of Tryptophan, in Frontal Lobe (PMID 38056096)
- [[Vehicle Emissions results in increased abundance of Particulate Matter] which affects neurotransmitter metabolic process] which results in decreased abundance of Tyrosine, in Frontal Lobe (PMID 38056096)
- Particulate Matter promotes the reaction [Antigens, Dermatophagoides results in increased neutrophil activation involved in immune response], in Lung, Neutrophils (PMID 29846732)
- Dexamethasone inhibits the reaction [[Vehicle Emissions results in increased abundance of Particulate Matter] which affects neutrophil homeostasis], in Lung (PMID 39067743)
- lupeol inhibits the reaction [[Vehicle Emissions results in increased abundance of Particulate Matter] which affects neutrophil homeostasis], in Lung (PMID 39067743)
- [Vehicle Emissions results in increased abundance of Particulate Matter] which affects neutrophil homeostasis, in Lung (PMID 39067743)
- [Acetylcysteine co-treated with Polymyxin B] inhibits the reaction [Particulate Matter results in increased neutrophil migration], in Lung (PMID 28555929)
- Acetylcysteine inhibits the reaction [Particulate Matter results in increased neutrophil migration], in Lung, Pulmonary Alveoli (PMID 28555929)
- [[Air Pollutants results in increased abundance of Particulate Matter] which co-treated with Ovalbumin] results in increased neutrophil migration, in Lung (PMID 36068749)
- [Air Pollutants results in increased abundance of Particulate Matter] which results in increased neutrophil migration, in Lung (PMID 29753072)
- [Air Pollutants results in increased abundance of Particulate Matter] which results in increased neutrophil migration, in Lung, Neutrophils (PMID 35795853)
- [ATM protein affects the susceptibility to Particulate Matter] which affects neutrophil migration, in Lung (PMID 37483094)
- Dexamethasone inhibits the reaction [[Ovalbumin co-treated with Particulate Matter] results in increased neutrophil migration], in Lung, Neutrophils (PMID 35335934)
- MYD88 protein affects the reaction [Acetylcysteine inhibits the reaction [Particulate Matter results in increased neutrophil migration]], in Lung (PMID 28555929)
- MYD88 protein affects the reaction [Particulate Matter results in increased neutrophil migration], in Lung (PMID 28555929)
- [Ovalbumin co-treated with Particulate Matter] results in increased neutrophil migration, in Lung, Neutrophils (PMID 35335934)
- Particulate Matter analog promotes the reaction [lipopolysaccharide, E coli O55-B5 results in increased neutrophil migration], in Lung (PMID 12832678)
- Particulate Matter results in increased neutrophil migration, in Lung (PMID 12684091, 23808636, 31279222)
- Particulate Matter results in increased neutrophil migration, in Lung, Pulmonary Alveoli (PMID 28555929)
- PRKAA2 protein affects the reaction [[Air Pollutants results in increased abundance of Particulate Matter] which results in increased neutrophil migration], in Lung (PMID 29753072)
- [PRKAA2 protein affects the susceptibility to [Air Pollutants results in increased abundance of Particulate Matter]] which affects neutrophil migration, in Lung (PMID 29753072)
- Rosmarinic Acid inhibits the reaction [Particulate Matter results in increased neutrophil migration], in Lung (PMID 12684091)
- salvianolic acid B inhibits the reaction [[Air Pollutants results in increased abundance of Particulate Matter] which results in increased neutrophil migration], in Lung, Neutrophils (PMID 35795853)
- ST2825 inhibits the reaction [[Air Pollutants results in increased abundance of Particulate Matter] which results in increased neutrophil migration], in Lung, Neutrophils (PMID 35795853)
- [Vehicle Emissions results in increased abundance of Particulate Matter] which results in increased neutrophil migration, in Lung (PMID 25389146)
- [Air Pollutants results in increased abundance of Particulate Matter] which results in increased nitric oxide biosynthetic process, in Plasma (PMID 30391838)
- Dexamethasone inhibits the reaction [[[Vehicle Emissions results in increased abundance of Particulate Matter] which affects nitric oxide metabolic process] which results in increased abundance of Nitric Oxide], in Lung (PMID 39067743)
- lupeol inhibits the reaction [[[Vehicle Emissions results in increased abundance of Particulate Matter] which affects nitric oxide metabolic process] which results in increased abundance of Nitric Oxide], in Lung (PMID 39067743)
- [Vehicle Emissions results in increased abundance of Particulate Matter] which affects nitric oxide metabolic process, in Lung (PMID 39067743)
- [[Vehicle Emissions results in increased abundance of Particulate Matter] which affects nitric oxide metabolic process] which results in increased abundance of Nitric Oxide, in Lung (PMID 39067743)
- [Air Pollutants results in increased abundance of Particulate Matter] which results in increased NLRP3 inflammasome complex assembly, in Bone Marrow, Macrophages, Cells, Cultured (PMID 37062408)
- Lipopolysaccharides promotes the reaction [[Air Pollutants results in increased abundance of Particulate Matter] which results in increased NLRP3 inflammasome complex assembly], in Bone Marrow, Macrophages, Cells, Cultured (PMID 37062408)
- [Air Pollutants results in increased abundance of Particulate Matter] which affects norepinephrine metabolic process, in Urine (PMID 33241196)
- [[Air Pollutants results in increased abundance of Particulate Matter] which affects norepinephrine metabolic process] which results in increased abundance of Norepinephrine, in Urine (PMID 33241196)
- Particulate Matter results in decreased olfactory learning (PMID 29107071)
- TLR4 gene mutant form promotes the reaction [Particulate Matter results in decreased olfactory learning] (PMID 29107071)
- [Air Pollutants results in increased abundance of Particulate Matter] which affects ossification, in Bone and Bones (PMID 37792558)
- Particulate Matter inhibits the reaction [[beta-glycerophosphoric acid co-treated with Ascorbic Acid] results in increased ossification], in Osteoblasts, Cell Line, Transformed (PMID 38914176)
- Particulate Matter results in decreased osteoblast differentiation, in Osteoblasts, Cell Line, Transformed (PMID 38914176)
- [Air Pollutants results in increased abundance of Particulate Matter] which results in increased osteoclast proliferation, in Bone Marrow (PMID 37792558)
- Particulate Matter results in increased ovarian follicle atresia, in Ovarian Follicle (PMID 36243239)
- [Air Pollutants results in increased abundance of Particulate Matter] which affects oxygen metabolic process (PMID 24886175)
- [Vehicle Emissions results in increased abundance of Particulate Matter] which affects peptidase activity, in Heart (PMID 29709705)
- [Vehicle Emissions results in increased abundance of Particulate Matter] which affects peptidase activity, in Liver (PMID 29709705)
- [Vehicle Emissions results in increased abundance of Particulate Matter] which affects peptidase activity, in Lung (PMID 29709705)
- [Air Pollutants results in increased abundance of Particulate Matter] affects the reaction [PRKAA2 protein affects peptidyl-tyrosine modification], in Lung (PMID 29753072)
- [Air Pollutants results in increased abundance of Particulate Matter] affects the reaction [PRKAA2 protein affects peptidyl-tyrosine modification], in Heart (PMID 29753072)
- [Air Pollutants results in increased abundance of Particulate Matter] affects the reaction [[PRKAA2 protein affects peptidyl-tyrosine modification] which affects the abundance of 3-nitrotyrosine], in Lung (PMID 29753072)
- [[Air Pollutants results in increased abundance of Particulate Matter] affects the reaction [PRKAA2 protein affects peptidyl-tyrosine modification]] which results in increased abundance of 3-nitrotyrosine, in Heart (PMID 29753072)
- [Air Pollutants results in increased abundance of Particulate Matter] which results in increased peptidyl-tyrosine modification, in Lung (PMID 29753072)
- [Air Pollutants results in increased abundance of Particulate Matter] which results in increased peptidyl-tyrosine modification, in Heart (PMID 29753072)
- [[Air Pollutants results in increased abundance of Particulate Matter] which results in increased peptidyl-tyrosine modification] which results in increased abundance of 3-nitrotyrosine, in Lung (PMID 29753072)
- [[Air Pollutants results in increased abundance of Particulate Matter] which results in increased peptidyl-tyrosine modification] which results in increased abundance of 3-nitrotyrosine, in Heart (PMID 29753072)
- Particulate Matter results in decreased phagocytosis, in Macrophages, Cell Line (PMID 24977413)
- Particulate Matter results in increased phagocytosis, in Lung, Macrophages (PMID 38941663)
- Particulate Matter affects positive regulation of acute inflammatory response to antigenic stimulus, in Pulmonary Alveoli (PMID 20562226)
- Particulate Matter results in increased positive regulation of apoptotic DNA fragmentation, in Cerebral Cortex (PMID 29337904)
- [Air Pollutants results in increased abundance of Particulate Matter] which results in increased positive regulation of apoptotic process, in Microglia, Cell Line, Transformed (PMID 34037319)
- Melatonin inhibits the reaction [Particulate Matter results in increased positive regulation of apoptotic process], in Spermatocytes, Cell Line (PMID 37994397)
- Particulate Matter results in increased positive regulation of apoptotic process, in Heart (PMID 29540651)
- Particulate Matter results in increased positive regulation of apoptotic process, in Macrophages, Peritoneal, Cells, Cultured (PMID 33463134)
- Particulate Matter results in increased positive regulation of apoptotic process, in Spermatocytes, Cell Line (PMID 37994397)
- [Streptozocin co-treated with Particulate Matter] affects positive regulation of apoptotic process, in Lung (PMID 23147376)
- Particulate Matter affects the reaction [Phenylephrine results in increased positive regulation of artery smooth muscle contraction], in Aorta (PMID 27128347)
